Organism: Homo sapiens
Source: DisGeNet, disease

Members (11):
- ADH1B, ALOX5AP, F2, F5, HBA2, NOS3, NPY, PLAT, PLAU, PRKCH, VDR

Category: Cerebral Infarction, Left Hemisphere